ModelSEED biochemistry: compounds

(R)-piperidine-3-carboxamide (cpd23033): formula C6H13N2O, charge 1, mass 128.0; SMILES NC(=O)[C@@H]1CCC[NH2+]C1; InChIKey BVOCPVIXARZNQN-RXMQYKEDSA-O; synonyms (3R)-3-carbamoylpiperidinium; (3R)-hexahydronicotinamide cation; (3R)-hexahydronicotinamide(1+); (3R)-nipecotic acid amide cation; (3R)-nipecotic acid amide(1+); (3R)-piperidine-3-carboxamide; (3R)-piperidine-3-carboxamide cation; (3R)-piperidine-3-carboxamide(1+); MetaCyc CPD-11639; ChEBI 60118; reaction: H2O + (R)-piperidine-3-carboxamide <=> NH3 + (-)-nipecotate (rxn44615)
(S)-piperazine-2-tert-butylcarboxamide (cpd23034): formula C9H20N3O, charge 1, mass 185.0; SMILES CC(C)(C)NC(=O)[C@@H]1C[NH2+]CCN1; InChIKey OEZDMLLCIUSINT-ZETCQYMHSA-O; MetaCyc CPD-11640
(5S)-5,6-dihydro-5-(thymidin-7-yl)thymidine (in DNA) (cpd23036): formula C20H24N4O18P3R2, charge -3; SMILES *OP(=O)([O-])OC[C@H]1O[C@@H]2C[C@@H]1OP(=O)([O-])OC[C@H]1O[C@H](C[C@@H]1OP(=O)([O-])O*)n1cc(c(=O)[nH]c1=O)C[C@@]1(C)CN2C(=O)NC1=O; MetaCyc CPD-11642
1-N-acetylaminoglycoside (cpd23039): MetaCyc CPD-11649
2-decaprenyl-3-methyl-6-methoxy-1,4-benzoquinone (cpd23044): formula C58H88O3, charge 0, mass 832.0; SMILES COC1=CC(=O)C(C)=C(C/C=C(\C)CC/C=C(\C)CC/C=C(\C)CC/C=C(\C)CC/C=C(\C)CC/C=C(\C)CC/C=C(\C)CC/C=C(\C)CC/C=C(\C)CCC=C(C)C)C1=O; InChIKey DLBRMPAESNEOJM-RGIWONJESA-N; MetaCyc CPD-11660
1H-indol-5-ol, 3-(2-aminoethyl)-, hydrogen sulfate (ester) (cpd23045): formula C10H12N2O4S, charge 0, mass 256.0; SMILES [NH3+]CCc1c[nH]c2ccc(OS(=O)(=O)[O-])cc12; InChIKey JFWYSGGSCOOBGK-UHFFFAOYSA-N; synonyms 3-(2-aminoethyl)-1H-indol-5-yl hydrogen sulfate; 5-hydroxytryptamine O-sulfate; serotonin O-sulfate; MetaCyc CPD-11665; reaction: Adenosine 3-5-bisphosphate + H+ + 1H-indol-5-ol, 3-(2-aminoethyl)-, hydrogen sulfate (ester) => 3-phosphoadenylylsulfate + Serotonin (rxn21113)
GDP-myo-inositol (cpd23046): formula C16H23N5O16P2, charge -2, mass 605.0; SMILES Nc1nc2c(ncn2[C@@H]2O[C@H](COP(=O)([O-])OP(=O)([O-])OC3C(O)C(O)C(O)C(O)C3O)[C@@H](O)[C@H]2O)c(=O)[nH]1; InChIKey XMRNZQBMOYUFKB-ROCLPJJNSA-L; MetaCyc CPD-11666
N',N''-bis(5-hydroxyferuloyl)-N'''-sinapoylspermidine (cpd23047): formula C38H45N3O12, charge 0, mass 735.0; SMILES COc1cc(/C=C/C(=O)NCCCCN(CCCNC(=O)/C=C/c2cc(OC)c(O)c(OC)c2)C(=O)/C=C/c2cc(O)c(O)c(OC)c2)cc(O)c1O; InChIKey FDECXSCMWXHRNU-FOXWYSRTSA-N; synonyms dihydroxyferuloyl-sinapoyl spermidine; MetaCyc CPD-11668; reaction: S-Adenosyl-L-methionine + N1,N5,N10-Tri-(hydroxyferuloyl)-spermidine <=> S-Adenosyl-homocysteine + H+ + N',N''-bis(5-hydroxyferuloyl)-N'''-sinapoylspermidine (rxn21588)
5-hydroxyindole thiazolidine carboxylate (cpd23048): formula C13H13N2O3S, charge -1, mass 278.0; SMILES O=C([O-])C1CSC(Cc2c[nH]c3ccc(O)cc23)N1; InChIKey DFSPELNJAJEWOM-UHFFFAOYSA-M; synonyms 5-hydroxyindole thiazolidine carboxylic acid; MetaCyc CPD-11670; reaction: L-Cysteine + 5-Hydroxyindoleacetaldehyde => H2O + 5-hydroxyindole thiazolidine carboxylate (rxn21115)
5-hydroxytryptophol glucuronide (cpd23050): formula C16H18NO8, charge -1, mass 353.0; SMILES O=C([O-])[C@H]1O[C@H](Oc2ccc3[nH]cc(CCO)c3c2)[C@H](O)[C@@H](O)[C@@H]1O; InChIKey NFLHLWRXDOXSCF-HAFSJTIUSA-M; MetaCyc CPD-11673; reaction: UDPglucuronate + 1H-indole-3-ethanol, 5-hydroxy- => UDP + H+ + 5-hydroxytryptophol glucuronide (rxn21120)
5-hydroxytryptophol sulfate (cpd23051): formula C10H10NO5S, charge -1, mass 257.0; SMILES O=S(=O)([O-])Oc1ccc2[nH]cc(CCO)c2c1; InChIKey FOCUAJYUOXSNDS-UHFFFAOYSA-M; synonyms 5-hydroxytryptophol sulphate; MetaCyc CPD-11674; reaction: 3-phosphoadenylylsulfate + 1H-indole-3-ethanol, 5-hydroxy- <=> Adenosine 3-5-bisphosphate + H+ + 5-hydroxytryptophol sulfate (rxn21118)
4-acetyl-3-methoxy-5-methylbenzoate (cpd23053): formula C11H11O4, charge -1, mass 208.0; SMILES COc1cc(C(=O)[O-])cc(C)c1C(C)=O; InChIKey GWSISRLRTQOQNE-UHFFFAOYSA-M; synonyms macrophomate; MetaCyc CPD-11676
ferriheme hydroxide (cpd23054): formula C34H35FeN4O5, charge 1, mass 631.49; SMILES C=Cc1c(C)c2[n]3c1C=c1[nH]c(c(C=C)c1C)=Cc1c(C)c(CCC(=O)[O-])c([n]1[FeH2+3]3[OH])C=c1[nH]c(c(C)c1CCC(=O)[O-])=C2; synonyms ferriprotoporphyrin IX hydroxide; haematin; hematin; hematosin; hydroxyhemi; oxyhemochromogen; phenodin; MetaCyc CPD-11677
Hemozoin (cpd23055): formula C272H244Fe8N32O32, charge 16, mass 4915.859; SMILES C=CC1=C(C)C2=CC3=[N]4[Fe+3]567=N2C1=CC1=[N]5C(=Cc2c(C)c(CCC(=O)O[Fe+3]589[N]%10=C%11C=c%12c(C=C)c(C)c(=CC%13=[N]8C(=Cc8c(CCC(=O)[O-])c(C)c(C=C%10C(=C%11C)C=C)n98)C(=C%13C)CCC(=O)O7)n5%12)c(C=C4C(=C3C)CCC(=O)[O-])n62)C(=C1C)C=C.C=CC1=C(C)C2=CC3=[N]4[Fe+3]567=N2C1=CC1=[N]5C(=Cc2c(C)c(CCC(=O)O[Fe+3]589[N]%10=C%11C=c%12c(C=C)c(C)c(=CC%13=[N]8C(=Cc8c(CCC(=O)[O-])c(C)c(C=C%10C(=C%11C)C=C)n98)C(=C%13C)CCC(=O)O7)n5%12)c(C=C4C(=C3C)CCC(=O)[O-])n62)C(=C1C)C=C.C=CC1=C(C)C2=CC3=[N]4[Fe+3]567=N2C1=CC1=[N]5C(=Cc2c(C)c(CCC(=O)O[Fe+3]589[N]%10=C%11C=c%12c(C=C)c(C)c(=CC%13=[N]8C(=Cc8c(CCC(=O)[O-])c(C)c(C=C%10C(=C%11C)C=C)n98)C(=C%13C)CCC(=O)O7)n5%12)c(C=C4C(=C3C)CCC(=O)[O-])n62)C(=C1C)C=C.C=CC1=C(C)C2=CC3=[N]4[Fe+3]567=N2C1=CC1=[N]5C(=Cc2c(C)c(CCC(=O)O[Fe+3]589[N]%10=C%11C=c%12c(C=C)c(C)c(=CC%13=[N]8C(=Cc8c(CCC(=O)[O-])c(C)c(C=C%10C(=C%11C)C=C)n98)C(=C%13C)CCC(=O)O7)n5%12)c(C=C4C(=C3C)CCC(=O)[O-])n62)C(=C1C)C=C; synonyms malaria pigment; MetaCyc CPD-11679; reaction: beta-hematin <=> Hemozoin (rxn21487)
-1,3-dioleate (cpd23058): formula C39H72O5, charge 0, mass 620.0; SMILES CCCCCCCC/C=C\CCCCCCCC(=O)OCC(CO)OC(=O)CCCCCCC/C=C/CCCCCCCC; InChIKey AFSHUZFNMVJNKX-YAFCTCPESA-N; synonyms Glycerol-1,2-; diolein; dioleoylglycerol; MetaCyc CPD-11689
4,5-bisdiphosphoinositol-1D-myo-inositol (1,2,3,6)tetrakisphosphate (cpd23061): formula C6H6O30P8, charge -14, mass 820.0; SMILES [C@@H]1([C@H]([C@@H]([C@H]([C@@H]([C@H]1OP(=O)([O-])[O-])OP(=O)([O-])OP(=O)([O-])[O-])O[P](=[O-])(=O)OP(=O)([O-])[O-])OP(=O)([O-])[O-])OP(=O)([O-])[O-])OP(=O)([O-])[O-]; InChIKey FWTZBQNFKWXGCF-UZAAGFTCSA-A; MetaCyc CPD-11696
4-diphospho-1D-myo-inositol (1,2,3,5,6)pentakisphosphate (cpd23062): formula C6H7O27P7, charge -12, mass 740.0; SMILES O=P([O-])([O-])O[C@H]1[C@H](OP(=O)([O-])[O-])[C@@H](OP(=O)([O-])[O-])[C@H](OP(=O)([O-])OP(=O)([O-])O)[C@@H](OP(=O)([O-])[O-])[C@H]1OP(=O)([O-])[O-]; InChIKey UPHPWXPNZIOZJL-CNWJWELYSA-B; MetaCyc CPD-11701
6-diphospho-1D-myo-inositol (1,2,3,4,5)pentakisphosphate (cpd23063): formula C6H7O27P7, charge -12, mass 740.0; SMILES O=P([O-])([O-])O[C@H]1[C@@H](OP(=O)([O-])[O-])[C@@H](OP(=O)([O-])[O-])[C@H](OP(=O)([O-])OP(=O)([O-])O)[C@@H](OP(=O)([O-])[O-])[C@@H]1OP(=O)([O-])[O-]; InChIKey UPHPWXPNZIOZJL-XCMZKKERSA-B; MetaCyc CPD-11702
man-alpha-(1,2)-man-alpha-(1,2)-man-alpha-(1,6)-man-alpha(1,4)-GlcNH2-inositol-PO4-lipid (cpd23064): MetaCyc CPD-11703
man-alpha-(1,2)-man-alpha-6-P-EtN-(1,2)-man-alpha-1,6-man-alpha(1,4)-GlcNH2-inositol-PO4-lipid (cpd23065): MetaCyc CPD-11704
N-acetylneuraminyl-alpha-2,3-galactosyl-beta-oligosaccharide (cpd23067): MetaCyc CPD-11707
N-acetylgalactosaminyl-N-acetylneuraminyl-alpha-2,3-galactosyl-beta-oligosaccharide (cpd23068): formula C25H40N2O19R, charge -1; SMILES *O[C@@H]1O[C@H](CO)[C@H](O[C@@H]2O[C@H](CO)[C@H](O)[C@H](O)[C@H]2NC(C)=O)[C@H](O[C@]2(C(=O)[O-])C[C@H](O)[C@@H](NC(C)=O)[C@H]([C@H](O)[C@H](O)CO)O2)[C@H]1O; synonyms an N-acetyl-beta-D-galactosaminyl-(1->4)-[alpha-N-acetylneuraminyl-(2->3)]-beta-D-galactosyl-R; an N-acetylgalactosaminyl-N-acetylneuraminyl-alpha-2,3-galactosyl-beta-oligosaccharide; MetaCyc CPD-11708
2-methyl-6-farnesyl-1,4-benzoquinol (cpd23070): formula C22H32O2, charge 0, mass 328.0; SMILES CC(C)=CCC/C(C)=C/CC/C(C)=C/Cc1cc(O)cc(C)c1O; InChIKey CMIAQOJJEOLRAQ-VZRGJMDUSA-N; synonyms MFBQ; MetaCyc CPD-11714
4-(hydroxymethylphosphinyl)-L-2-aminobutanoyl-L-alanyl-L-leucine (cpd23077): formula C14H27N3O6P, charge -1, mass 351.0; SMILES CC(C)C[C@H](NC(=O)[C@H](C)NC(=O)[C@@H]([NH3+])CCP(C)(=O)[O-])C(=O)[O-]; InChIKey GRIZBDACBCXJCF-DCAQKATOSA-M; synonyms phosalacine; MetaCyc CPD-11749; reaction: H2O + N-acetylphosphinothricyl-L-alanyl-L-leucine <=> Acetate + 4-(hydroxymethylphosphinyl)-L-2-aminobutanoyl-L-alanyl-L-leucine (rxn41828)
N-acetyl-demethylphophinothricin (cpd23078): formula C6H12N2O4P, charge -1, mass 208.0; SMILES CC(=O)N[C@@H](CC[PH](=O)[O-])C(N)=O; InChIKey LCUXJCWDRPBSJS-YFKPBYRVSA-M; MetaCyc CPD-11750
2-hydroxyphenylalanine (cpd23079): formula C9H11NO3, charge 0, mass 181.0; SMILES [NH3+]C(Cc1ccccc1O)C(=O)[O-]; InChIKey WRFPVMFCRNYQNR-UHFFFAOYSA-N; synonyms 2-tyrosine; o-tyrosine; ortho-tyrosine; DL-3-(o-hydroxyphenyl)alanine; DL-o-tyrosine; MetaCyc CPD-11757
2-(2-aminoethyl)phenol (cpd23080): formula C8H12NO, charge 1, mass 137.0; SMILES [NH3+]CCc1ccccc1O; InChIKey FMEVAQARAVDUNY-UHFFFAOYSA-O; synonyms o-hydroxyphenylethylamine; o-tyramine; MetaCyc CPD-11758
4',4-dihydroxy-2-methoxychalcone (cpd23081): formula C16H14O4, charge 0, mass 270.0; SMILES COc1cc(O)ccc1/C=C/C(=O)c1ccc(O)cc1; InChIKey QJKMIJNRNRLQSS-WEVVVXLNSA-N; synonyms echinatin; MetaCyc CPD-11760; reaction: 4',4-dihydroxy-2-methoxychalcone => 2'-O-Methyllicodione (rxn21155)
arcyriaflavin A (cpd23086): formula C20H11N3O2, charge 0, mass 325.0; SMILES O=C1NC(=O)c2c1c1c3ccccc3[nH]c1c1[nH]c3ccccc3c21; InChIKey KAJXOWFGKYKMMZ-UHFFFAOYSA-N; MetaCyc CPD-11787
7-hydroxy-K252c (cpd23087): formula C20H13N3O2, charge 0, mass 327.0; SMILES O=C1NC(O)c2c1c1c3ccccc3[nH]c1c1[nH]c3ccccc3c21; InChIKey PLHXPQPLYRWYLK-UHFFFAOYSA-N; MetaCyc CPD-11788
7-carboxy-K252c (cpd23089): formula C21H12N3O3, charge -1, mass 355.0; SMILES O=C([O-])c1[nH]c(O)c2c1c1c3ccccc3[nH]c1c1[nH]c3ccccc3c12; InChIKey LTOZELYBRTWMHC-UHFFFAOYSA-M; MetaCyc CPD-11790
arcyriaflavin C (cpd23092): formula C20H11N3O3, charge 0, mass 341.0; SMILES O=C1NC(=O)c2c1c1c3ccccc3[nH]c1c1[nH]c3cc(O)ccc3c21; InChIKey GNCMMKJNEMBGHM-UHFFFAOYSA-N; MetaCyc CPD-11793
6-N-methyl-arcyriaflavin C (cpd23093): formula C21H13N3O3, charge 0, mass 355.0; SMILES CN1C(=O)c2c(c3c4ccc(O)cc4[nH]c3c3[nH]c4ccccc4c23)C1=O; InChIKey WFTOTSXOKZMMDY-UHFFFAOYSA-N; MetaCyc CPD-11794
(2S)-2-O-phosphonato-3-sulfonatolactate (cpd23094): formula C3H3O9PS, charge -4, mass 250.0; SMILES O=C([O-])[C@@H](CS(=O)(=O)[O-])OP(=O)([O-])[O-]; InChIKey CABHHUMGNFUZCZ-UWTATZPHSA-J; synonyms (2S)-O-phospho-3-sulfolactate; (2S)-phospho-3-sulfolactate; MetaCyc CPD-11801
(22R,23R)-28-homobrassinolide-22-sulfate (cpd23095): formula C29H49O9S, charge -1, mass 574.0; SMILES CC[C@@H](C(C)C)[C@@H](O)[C@H](OS(=O)(=O)[O-])[C@@H](C)[C@H]1CC[C@H]2[C@@H]3COC(=O)[C@H]4C[C@H](O)[C@H](O)C[C@]4(C)[C@H]3CC[C@]12C; InChIKey CIZSJGKCVNJXTC-NNPZUXBVSA-M; synonyms (22R,23R)-28-homobrassinolide 22-sulfate; MetaCyc CPD-11826; reaction: 3-phosphoadenylylsulfate + (22R,23R)-28-homobrassinolide <=> Adenosine 3-5-bisphosphate + H+ + (22R,23R)-28-homobrassinolide-22-sulfate (rxn21168)
(22R,23R)-28-homocastasterone-22-O-sulfate (cpd23097): formula C29H49O8S, charge -1, mass 558.0; SMILES CC[C@@H](C(C)C)[C@@H](O)[C@H](OS(=O)(=O)[O-])[C@@H](C)[C@H]1CC[C@H]2[C@@H]3CC(=O)[C@H]4C[C@H](O)[C@H](O)C[C@]4(C)[C@H]3CC[C@]12C; InChIKey MXFYIPZNENWPSK-NKOPCKDMSA-M; synonyms (22R,23R)-28-homocastasterone 22-O-sulfate; MetaCyc CPD-11828; reaction: 3-phosphoadenylylsulfate + (22R,23R)-28-homocastasterone <=> Adenosine 3-5-bisphosphate + H+ + (22R,23R)-28-homocastasterone-22-O-sulfate (rxn21172)
3-methoxy-4-hydroxyphenyllactate (cpd23099): formula C10H11O5, charge -1, mass 212.0; SMILES COc1cc(CC(O)C(=O)[O-])ccc1O; InChIKey SVYIZYRTOYHQRE-UHFFFAOYSA-M; synonyms 3-methoxy-4-hydroxyphenyllactic acid; alpha,4-dihydroxy-3-methoxybenzenepropanoic acid; vanillactate; vanillactic acid; vanillylactic acid; MetaCyc CPD-11831; reaction: NADH + H+ + 3-methoxy-4-hydroxyphenylpyruvate <=> NAD + 3-methoxy-4-hydroxyphenyllactate (rxn21170)
24-epicathasterone-22-O-sulfate (cpd23101): formula C28H47O6S, charge -1, mass 512.0; SMILES CC(C)[C@@H](C)C[C@H](OS(=O)(=O)[O-])[C@@H](C)[C@H]1CC[C@H]2[C@@H]3CC(=O)[C@H]4C[C@@H](O)CC[C@]4(C)[C@H]3CC[C@]12C; InChIKey MMHKTOGFTDNQOU-QDUMAPLTSA-M; MetaCyc CPD-11839; reaction: 3-phosphoadenylylsulfate + 24-epicathasterone <=> Adenosine 3-5-bisphosphate + H+ + 24-epicathasterone-22-O-sulfate (rxn21178)